Reaction: ADP + H2O <-> NH3 + IDP (SABIO-RK)
Pathways: Nitrogen metabolism
KEGG Reaction: R00123